Tetradecanoylphorbol Acetate
Macaca fascicularis, Comparative Toxicogenomics Database, MeSH D013755

Tetradecanoylphorbol Acetate results in increased expression of mRNA:
- SERPINE1 (PMID 9012633)

Interactions in context:
- Ro 31-8220 inhibits the reaction [Tetradecanoylphorbol Acetate results in increased expression of SERPINE1 mRNA] (PMID 9012633)
